Increase, surfactant
Key event 1381, AOP-Wiki

Level of organisation: Molecular
Downstream events: Activate, mucosal defense

Part of:
- Gastric ulcer formation (AOP 217, as key event)